Protein: PRKD1 (protein kinase D1)
Species: Homo sapiens
Database: PhosphoSitePlus regulatory sites
Protein type: Autophagy; EC 2.7.11.13; KINASE; Kinase, protein; Motility/polarity/chemotaxis; Protein kinase, CAMK; Protein kinase, Ser/Thr (non-receptor)
UniProt: Q15139

Modified sites with a known effect (9):
- Y95 phosphorylation: KFPECGFyGMYDKIL | function: molecular association, regulation; enzymatic activity, induced | protein binding: PKCD (induced) | PMID 17804414
- S205 phosphorylation: GVRRRRLsNVSLTGV | function: molecular association, regulation | protein binding: 14-3-3 beta (induced) | PMID 15755722
- S208 phosphorylation: RRRLSNVsLTGVSTI | function: molecular association, regulation | protein binding: 14-3-3 beta (induced) | PMID 15755722
- S219 phosphorylation: VSTIRTSsAELSTSA | function: molecular association, regulation | protein binding: 14-3-3 beta (induced) | PMID 15755722
- S223 phosphorylation: RTSSAELsTSAPDEP | function: molecular association, regulation | protein binding: 14-3-3 beta (induced) | PMID 15755722
- Y463 phosphorylation: NDTGSRYyKEIPLSE | domain PH | function: protein conformation; phosphorylation; enzymatic activity, induced | process: cell differentiation, altered; apoptosis, inhibited; transcription, induced; transcription, altered; cell growth, altered | note: angiogenesis; leads to PLC-gamma phosphorylation; activates transciption; activates PKD and induces NF-kB and IKKB activation and degradation | PMID 12505989; 12637538; 15024053; 16891660; 17804414
- S738 phosphorylation: ARIIGEKsFRRSVVG | domain Pkinase | function: molecular association, regulation; ubiquitination; intracellular localization; enzymatic activity, induced | process: cell cycle regulation; cell differentiation, altered; cell growth, induced; cell motility, altered; signaling pathway regulation; transcription, altered | protein binding: ASK1 (induced); IKKB (induced); PKCD (induced); JNK1 (induced) | note: inhibits ubiquitination and induces stability of Cyclin B1; PKD-MFF signaling | PMID 11948398; 15024053; 15226414; 15755722; 16891660; 18337243; 18692497; 21285358; 34010649
- S742 phosphorylation: GEKSFRRsVVGTPAY | domain Pkinase | function: molecular association, regulation; ubiquitination; enzymatic activity, inhibited; enzymatic activity, induced | process: cell cycle regulation; cell differentiation, altered; cell growth, induced; cell motility, altered; signaling pathway regulation; transcription, altered | protein binding: ASK1 (induced); IKKB (induced); PKCD (induced); JNK1 (induced) | note: inhibits ubiquitination and induces stability of Cyclin B1; PKD-MFF signaling | PMID 11948398; 15024053; 15226414; 15755722; 16891660; 18337243; 19029298; 21285358; 34010649
- S910 phosphorylation: KALGERVsIL_____ | function: enzymatic activity, inhibited; phosphorylation; enzymatic activity, induced | process: signaling pathway regulation | note: autophosphorylation of this site activates NLRP3;  NLRP3 inhibition prevents phosphorylation of this site | PMID 16563698; 19029298; 21285358; 34767572
